# Thioredoxin domain-containing protein 2 (gene TXNDC2, UniProt Q86VQ3, HMDBP08891); also called Spermatid-specific thioredoxin-1, Sptrx-1

Organism: Homo sapiens
Type: enzyme
Location: Cytoplasm
General function: Involved in nutrient reservoir activity
Specific function: Probably plays a regulatory role in sperm development. May participate in regulation of fibrous sheath (FS) assembly by supporting the formation of disulfide bonds during sperm tail morphogenesis. May also be required to rectify incorrect disulfide pairing and generate suitable pairs between the FS constituents. Can reduce disulfide bonds in vitro in the presence of NADP and thioredoxin reductase
Domains: Thioredoxin (PF00085), Glutenin_hmw (PF03157)

## Associated metabolites
NADP

## Gene Ontology
Process: cell redox homeostasis; cellular homeostasis; cellular process

## References
PMID 14702039, PMID 15489334, PMID 11230166, PMID 16177791, PMID 11399755, PMID 12387870